Enzyme: carotenoid chi-ring synthase
EC 1.3.99.40
Class: Oxidoreductases > Acting on the CH-CH group of donors > With unknown physiological acceptors
Systematic name: carotenoid beta-ring:acceptor oxidoreductase/methyltranferase (chi-ring-forming)
Also called: crtU (gene name) (ambiguous); cruE (gene name)

Reaction:
carotenoid beta-end group + 2 acceptor = carotenoid chi-end group + 2 reduced acceptor

Reactions in KEGG:
Thiothece-474 + 2 Acceptor <=> Okenone + 2 Reduced acceptor (R07849)
Carotenoid beta-end group + 2 Acceptor <=> Carotenoid chi-end group + 2 Reduced acceptor (R12116)

Substrates:
carotenoid beta-end group; acceptor

Products:
carotenoid chi-end group; reduced acceptor

Pathways:
Carotenoid biosynthesis (map00906)
Metabolic pathways (map01100)
Biosynthesis of secondary metabolites (map01110)

Comment:
The enzyme, found in purple sulfur bacteria (Chromatiaceae) and some cyanobacteria, is involved in the biosynthesis of carotenoids that contain chi-type end groups, such as okenone, renierapurpurin, and synechoxanthin.

Orthologs:
carotenoid chi-ring synthase (crtU, K25074)
carotenoid phi-ring synthase / carotenoid chi-ring synthase (crtU, cruE, K09879)

History:
EC 1.3.99.40 created 2018

References:
Graham JE and Bryant DA. The Biosynthetic pathway for synechoxanthin, an aromatic carotenoid synthesized by the euryhaline, unicellular cyanobacterium Synechococcus sp. strain PCC 7002. J Bacteriol 190:7966-74 (2008) PMID:18849428
Vogl K and Bryant DA. Biosynthesis of the biomarker okenone: chi-ring formation. Geobiology 10:205-15 (2012) PMID:22070388
